Pik3r2, phosphoinositide-3-kinase, regulatory subunit 2 (beta) (Rattus norvegicus)

Lipid-related gene in the LIPID MAPS Proteome Database (LMP012632). Gene ID 29741. UniProt Q5FVS6.

Alternate names: phosphatidylinositol 3-kinase regulatory subunit beta; ptdIns-3-kinase p85-beta; PI3-kinase p85 subunit beta; PI3-kinase subunit p85-beta; PI3K regulatory subunit beta; PI3-kinase regulatory subunit beta; ptdIns-3-kinase regulatory subunit beta; ptdIns-3-kinase regulatory subunit p85-beta; phosphatidylinositol 3-kinase 85 kDa regulatory subunit beta; phosphatidylinositol 3-kinase regulartory subunit polypeptide 2; phosphatidylinositol 3-kinase, regulartory subunit, polypeptide 2; phosphatidylinositol 3-kinase, regulatory subunit, polypeptide 2 (p85 beta);
Map Location: 16p14
Summary: regulatory subunit of the enzyme phosphatidylinositol 3-kinase; involved in cellular signaling mechanisms [RGD, Feb 2006]
KEGG pathways: Acute myeloid leukemia; Adrenergic signaling in cardiomyocytes; Aldosterone-regulated sodium reabsorption; Amoebiasis; AMPK signaling pathway; Apoptosis; Bacterial invasion of epithelial cells; B cell receptor signaling pathway; cAMP signaling pathway; Carbohydrate digestion and absorption; cGMP-PKG signaling pathway; Chagas disease (American trypanosomiasis); Chemokine signaling pathway; Cholinergic synapse; Chronic myeloid leukemia; Colorectal cancer; Endometrial cancer; Epstein-Barr virus infection; ErbB signaling pathway; Estrogen signaling pathway; Fc epsilon RI signaling pathway; Fc gamma R-mediated phagocytosis; Focal adhesion; FoxO signaling pathway; Glioma; Hepatitis B; Hepatitis C; HIF-1 signaling pathway; HTLV-I infection; Inflammatory mediator regulation of TRP channels; Influenza A; Insulin signaling pathway; Jak-STAT signaling pathway; Leukocyte transendothelial migration; Measles; Melanoma; mTOR signaling pathway; Natural killer cell mediated cytotoxicity; Neurotrophin signaling pathway; Non-alcoholic fatty liver disease (NAFLD); Non-small cell lung cancer; Osteoclast differentiation; Oxytocin signaling pathway; Pancreatic cancer; Pathways in cancer; Phosphatidylinositol signaling system; PI3K-Akt signaling pathway; Platelet activation; Progesterone-mediated oocyte maturation; Prolactin signaling pathway; Prostate cancer; Proteoglycans in cancer; Rap1 signaling pathway; Ras signaling pathway; Regulation of actin cytoskeleton; Renal cell carcinoma; Signaling pathways regulating pluripotency of stem cells; Small cell lung cancer; T cell receptor signaling pathway; Thyroid hormone signaling pathway; TNF signaling pathway; Toll-like receptor signaling pathway; Toxoplasmosis; Type II diabetes mellitus; VEGF signaling pathway; Viral carcinogenesis
Reactome pathways: Adaptive Immune System; Cell-Cell communication; Cell surface interactions at the vascular wall; Constitutive PI3K/AKT Signaling in Cancer; Cytokine Signaling in Immune system; DAP12 interactions; DAP12 signaling; Disease; Downstream signaling events of B Cell Receptor (BCR); Downstream signaling of activated FGFR; Downstream signal transduction; Downstream TCR signaling; Fc epsilon receptor (FCERI) signaling; Fcgamma receptor (FCGR) dependent phagocytosis; GAB1 signalosome; Hemostasis; IGF1R signaling cascade; Immune System; Innate Immune System; Insulin receptor signalling cascade; Interleukin-7 signaling; IRS-mediated signalling; IRS-related events; IRS-related events triggered by IGF1R; Metabolism; Metabolism of lipids and lipoproteins; Nephrin interactions; NGF signalling via TRKA from the plasma membrane; Phospholipid metabolism; PI3K/AKT activation; PI3K/AKT Signaling in Cancer; PI-3K cascade; PI3K Cascade; PI3K events in ERBB2 signaling; PI3K events in ERBB4 signaling; PI Metabolism; PIP3 activates AKT signaling; Rho GTPase cycle; Role of LAT2/NTAL/LAB on calcium mobilization; Role of phospholipids in phagocytosis; Signaling by EGFR; Signaling by EGFR in Cancer; Signaling by ERBB2; Signaling by ERBB4; Signaling by FGFR; Signaling by FGFR in disease; Signaling by Insulin receptor; Signaling by Interleukins; Signaling by PDGF; Signaling by Rho GTPases; Signaling by SCF-KIT; Signaling by the B Cell Receptor (BCR); Signaling by Type 1 Insulin-like Growth Factor 1 Receptor (IGF1R); Signaling by VEGF; Signalling by NGF; Signal Transduction; Synthesis of PIPs at the plasma membrane; TCR signaling; Tie2 Signaling; VEGFA-VEGFR2 Pathway
GO function: 1-phosphatidylinositol-3-kinase activity (IEA); phosphatidylinositol 3-kinase regulator activity (IEA)
GO process: signal transduction (IEA)
GO component: phosphatidylinositol 3-kinase complex (IEA)
Domains: PI3 kinase, P85 regulatory subunit; Rho GTPase activation protein; Rho GTPase-activating protein domain; SH2 domain; SH3_domain